Ncan (MGI:MGI:104694)
Organism: Mus musculus
Type: Gene Ontology causal activity model

Annotated activities:
- Ncan acts causally upstream of or within regulation of synapse structural plasticity (occurs in hippocampus) [PMID 11486035]